Reaction: acetyl-CoA (MNXM1104266) + N-terminal L-methionyl-L-asparagine residue (MNXM163483) = N-terminal N(alpha)-acetyl-L-methionyl-L-asparagine residue (MNXM163499) + CoA (MNXM727276)
Not balanced or not checked.

The same reaction in each source database:
- MetaCyc: an N-terminal-L-methionyl-L-asparaginyl-[protein] + acetyl-CoA => an N-terminal-Nalpha-acetyl-L-methionyl-L-asparaginyl-[protein] + coenzyme A + H+

Names: N-terminal methionine N(alpha)-acetyltransferase NatB
EC numbers: 2.3.1.254 (N-terminal methionine N(alpha)-acetyltransferase NatB)
Source identifiers: MetaCyc RXN-17850
MetaNetX MNXR121202
